Pathway figure: Cardiac injury was reduced by regulating inflammatory mediators in VMC
Paper: Therapeutic frontiers in viral myocarditis: targeting inflammation, viruses, oxidative stress, and myocardial repair. Jingyao Xu, et al. Front Immunol. 2025;16(NA). PMC12390813, F4
Automatic matches of the figure's words to Homo sapiens gene names (unchecked): MCC, PINK1, BST2, NLRP3, BNIP3, SPI1

Caption: Cardiac injury was reduced by regulating inflammatory mediators in VMC. (By Biorender). MCC950 alleviates damage by inhibiting the binding of NLRP3 to Apoptosis-associated speck-like protein containing a CARD (ASC); The IgG of IVIG binds to FcγR on the surface of immune cells such as macrophages and neutrophils through the Fc segment, inhibiting excessive inflammatory responses and reducing the release of inflammatory mediators; Parkin/BNIP3 alleviates apoptosis by activating mitochondrial autophagy; EET inhibits the activation of NF-κB, reduces the expression of inflammatory cytokines, and promotes the interaction between GSK3β and TBK1. Coordinate type I interferon signal transduction to improve cardiac function and alleviate inflammatory responses; BBR can inhibit viral replication and suppress the JNK/p38 pathway and inflammatory factors
